behenic acid
Mus musculus, Comparative Toxicogenomics Database, MeSH C007547

Effects on cell and tissue processes:
- [bisphenol AF affects fatty acid biosynthetic process] which results in decreased abundance of behenic acid, in Liver (PMID 30145421)
- [bisphenol S affects fatty acid biosynthetic process] which results in increased abundance of behenic acid, in Liver (PMID 30145421)
- [3,4,5,3',4'-pentachlorobiphenyl affects fatty acid metabolic process] which results in decreased abundance of behenic acid, in Liver (PMID 39197524)
- [Palm Oil analog affects fatty acid metabolic process] which results in decreased abundance of behenic acid, in Liver (PMID 39197524)
- [[Palm Oil analog co-treated with 3,4,5,3',4'-pentachlorobiphenyl] affects fatty acid metabolic process] which results in decreased abundance of behenic acid, in Liver (PMID 39197524)
- [[Palm Oil co-treated with 3,4,5,3',4'-pentachlorobiphenyl] affects fatty acid metabolic process] which results in decreased abundance of behenic acid, in Liver (PMID 39197524)
